ferumoxides
Homo sapiens, Comparative Toxicogenomics Database, MeSH C065507

Ferumoxides results in increased activity of protein:
- CTNNB1, MMP2 (PMID 20338187)

Interactions in context:
- Deferoxamine inhibits the reaction [ferumoxides results in increased activity of CTNNB1 protein] (PMID 20338187)
- Deferoxamine inhibits the reaction [ferumoxides results in increased activity of MMP2 protein] (PMID 20338187)
